EC 2.1.2.2: phosphoribosylglycinamide formyltransferase (BRENDA) (part 3 of 4)
Reaction: 10-formyltetrahydrofolate + N1-(5-phospho-D-ribosyl)glycinamide = tetrahydrofolate + N2-formyl-N1-(5-phospho-D-ribosyl)glycinamide

Protein in Escherichia coli: studied in [Smith 1981, Chen 1992, Inglese 1990, Almassy 1992, Stura 1989, Dev 1978, Smith 1980, Liu 2000, Sanghani 1997, Marolewski 1994, Caperelli 1997, Antle 1999, McMorran 2001, Antle 1996, Shim 1998, Gooljarsingh 2001, Shim 1999, Cheng 2005a, Chong 2005, Cheng 2005b]; strains DH5alpha, BL21(DE3), TX680 [Warren 1996]; strains DH5alpha, BL21(DE3) [Nixon 2000]
Natural substrates and products in Escherichia coli: 10-formyltetrahydrofolate + 5-phospho-D-ribosylglycinamide -> tetrahydrofolate + 5'-phosphoribosyl-N-formylglycinamide (essential enzyme in DNA synthesis, third enzyme in de novo purine biosynthesis pathway) [Chen 1992, Inglese 1990, Almassy 1992, Stura 1989, Smith 1980, Warren 1996, Sanghani 1997, Caperelli 1997, Antle 1999, Antle 1996, Gooljarsingh 2001, Shim 1999]; 10-formyltetrahydrofolate + glycinamide ribonucleotide -> tetrahydrofolate + formylglycinamide ribonucleotide [Chen 1992]; 10-formyltetrahydrofolate + 5-phospho-D-ribosylglycinamide <=> tetrahydrofolate + 5'-phosphoribosyl-N-formylglycinamide (third step in de novo purine biosynthetic pathway) [Shim 1998]
Substrates and products in Escherichia coli: 10-formyltetrahydrofolate + 5-phospho-D-ribosylglycinamide -> tetrahydrofolate + 5'-phosphoribosyl-N-formylglycinamide [Smith 1981, Chen 1992, Inglese 1990, Almassy 1992, Stura 1989, Dev 1978, Smith 1980, Warren 1996, Liu 2000, Sanghani 1997, Marolewski 1994, Nixon 2000, Caperelli 1997, Antle 1999, McMorran 2001, Antle 1996, Gooljarsingh 2001, Shim 1999]; monofunctional enzyme [Chen 1992, Caperelli 1997]; (6R)-N10-formyltetrahydrofolate + 5-phospho-D-ribosylglycinamide -> (6R)-tetrahydrofolate + 5'-phosphoribosyl-N-formylglycinamide [Inglese 1990]; 10-formyl-5,8-dideazafolate + carbocyclic beta-glycinamide ribonucleotide -> 5,8-dideazafolate + N-formyl carbocyclic beta-glycinamide ribonucleotide [Inglese 1990, Sanghani 1997, Antle 1999]; 10-formyltetrahydrofolate + beta-5-phospho-D-ribosylglycinamide -> tetrahydrofolate + beta-5'-phosphoribosyl-N-formylglycinamide [Inglese 1990, Dev 1978]; N10-formyl-5-deazafolate + glycinamide ribonucleotide -> formylglycinamide ribonucleotide + 5-deazafolate [Inglese 1990]; N10-formyl-8-deazafolate + glycinamide ribonucleotide -> formylglycinamide ribonucleotide + 8-deazafolate [Inglese 1990]; N10-formyldideazafolate + 5-phospho-D-ribosylglycinamide -> dideazafolate + 5'-phosphoribosyl-N-formylglycinamide [Inglese 1990]; N10-formylfolate + glycinamide ribonucleotide -> folate + formylglycinamide ribonucleotide [Inglese 1990]; N5,N10-anhydroformyltetrahydrofolate + glycinamide ribotide + H2O -> N10-formyltetrahydrofolate + formylglycinamide ribotide [Inglese 1990]; acetate + ATP -> acetyl phosphate + ADP (novel non-folate glycinamide ribonucleotide transformylase purT gene product, no significant homology to known EC 2.1.2.2 but significant homology to the purK protein also involved in purine biosynthesis) [Marolewski 1994, Shim 1998]; formate + ATP + beta-glycinamide ribonucleotide -> beta-formylglycinamide ribonucleotide + ADP (novel non-folate glycinamide ribonucleotide transformylase purT gene product, no significant homology to known EC2.1.2.2 but significant homology to the purK protein also involved in purine biosynthesis) [Marolewski 1994]; 10-formyl-dideazaformate, 5-formyltetrahydroformate, formylaminoimidazolecarboxamide ribonucleotide, formylmethionine, formiminoglutamate, GTP, CTP, TTP, ITP and ZTP are no substrates for the purT GAR transformylase [Marolewski 1994]; purT GAR transformylase is the first unknown de novo purine biosynthetic enzyme to be discovered in the last 30 years and represents another step forward in understanding cellular control of purine levels [Marolewski 1994]
Substrates and products in Escherichia coli: 10-formyltetrahydrofolate + 5-phospho-D-ribosylglycinamide <=> tetrahydrofolate + 5'-phosphoribosyl-N-formylglycinamide [Shim 1998]
Cofactors in Escherichia coli: L-(-)-10-formyltetrahydrofolate [Smith 1981, Inglese 1990]; N10-formyltetrahydrofolate (only formyldonor) [Dev 1978]; 10-formyl-5,8-dideazafolate [Warren 1996]; formate (second GAR transformylase using formate and ATP in place of 10-formyltetrahydrofolate) [Warren 1996]; N10-formyltetrahydrofolate [Warren 1996]
Metals and ions in Escherichia coli: Mg2+ (purT gene product) [Marolewski 1994]
Inhibitors (-) in Escherichia coli: 5,10-dideaza-5,6,7,8-tetrahydrofolate [Chen 1992, Almassy 1992]; 5,10-dideazatetrahydrofolate [Chen 1992, Almassy 1992, Sanghani 1997, Antle 1999]; (6S)-N10-formyltetrahydrofolate [Inglese 1990]; beta-thioglycinamide dideazafolate [Inglese 1990]; dideazafolate [Inglese 1990]; N10-(Bromoacetyl)-5,8-dideazafolate [Inglese 1990]; N10-formyl-2,4-diaminodideazafolate [Inglese 1990]; 5,8-Dideazafolate [Stura 1989, Sanghani 1997]; DDACTHF [Cheng 2005a, Chong 2005]; 10-methanesulfonyl-DDACTHF, 10-methanesulfonyl-5-DACTHF and 10-methylthio-DDACTHF shows KI-values above 0.1 mM [Cheng 2005a]; 10-trifluoroacetyl-DDACTHF [Chong 2005]; 4-carbamoyl-2-[4-[4-(2,4-diamino-6-oxo-1,6-dihydropyrimidin-5-yl)-1-(2,2,2-trifluoroacetyl)butyl]benzoylamino]butyric acid [Chong 2005]; 4-carbamoyl-4-[4-[4-(2,4-diamino-6-oxo-1,6-dihydropyrimidin-5-yl)-1-(2,2,2-trifluoroacetyl)butyl]benzoylamino]butyric acid [Chong 2005]; no inhibition by N-[4-[5-(2,4-diamino-6-oxo-1,6-dihydropyrimidin-5-yl)-2-(2,2,2-trifluoroacetyl)pentyl]benzoyl]-L-glutamic acid [Cheng 2005b]
Ki in Escherichia coli: 0.005 mM for DDACTHF (26°C, pH 7.5) [Cheng 2005a, Chong 2005]; 4-carbamoyl-2-[4-[4-(2,4-diamino-6-oxo-1,6-dihydropyrimidin-5-yl)-1-(2,2,2-trifluoroacetyl)butyl]benzoylamino]butyric acid and 4-carbamoyl-4-[4-[4-(2,4-diamino-6-oxo-1,6-dihydropyrimidin-5-yl)-1-(2,2,2-trifluoroacetyl)butyl]benzoylamino]butyric acid show Ki-values above 0.1 mM [Chong 2005]; 0.0019 mM for 10-trifluoroacetyl-DDACTHF (26°C, pH 7.5) [Chong 2005]
KM in Escherichia coli: 0.008 mM for beta-glycinamide ribonucleotide (pH 8.5, tetrahydrofolate as cofactor) [Inglese 1990]; 0.0122 mM for beta-glycinamide ribonucleotide (pH 7.5, tetrahydrofolate as cofactor) [Inglese 1990]; 0.0167 mM for N10-formyldideazafolate (pH 7.5) [Inglese 1990]; 0.0192 mM for beta-glycinamide ribonucleotide (pH 7.5, dideazafolate as cofactor) [Inglese 1990]; 0.0235 mM for beta-glycinamide ribonucleotide (pH 8.5, dideazafolate as cofactor) [Inglese 1990]; 0.0365 mM for N10-formyldideazafolate (pH 8.5) [Inglese 1990]; 0.0465 mM for carbocyclic beta-glycinamide ribonucleotide [Inglese 1990]; 0.0775 mM for (6R)-N10-formyltetrahydrofolate (pH 8.5) [Inglese 1990]; 0.0848 mM for (6R)-N10-formyltetrahydrofolate (pH 7.5) [Inglese 1990]; 0.15 mM for N10-Formyl-8-deazafolate [Inglese 1990]; 0.19 mM for N10-formyl-5-deazafolate [Inglese 1990]; 0.6 mM for N10-formylfolate [Inglese 1990]; 0.21 mM for N-formylglycinamide ribotide [Dev 1978]; 0.01 mM for 10-formyl-5,8-dideazafolate (mutant H108A) [Warren 1996]; 0.017 mM for 10-formyl-5,8-dideazafolate [Warren 1996, Nixon 2000]; 0.018 mM for beta-glycinamide ribonucleotide (mutant H108Q) [Warren 1996]; 0.019 mM for beta-glycinamide ribonucleotide [Warren 1996, Nixon 2000]; 0.024 mM for 10-formyl-5,8-dideazafolate (mutant H108Q) [Warren 1996]; 0.025 mM for 10-formyl-5,8-dideazafolate (mutant D144A) [Warren 1996]; 0.029 mM for beta-glycinamide ribonucleotide (mutant D144A) [Warren 1996]; 0.054 mM for beta-glycinamide ribonucleotide (mutant H108A) [Warren 1996]; 0.9 mM for 10-formyl-5,8-dideazafolate (mutant N106G) [Warren 1996]; 0.0123 mM for 10-formyl-5,8-dideazafolate (wild-type) [Liu 2000]; 0.118 mM for beta-glycinamide ribonucleotide (wild-type) [Liu 2000]; 0.128 mM for 10-formyl-5,8-dideazafolate (mutant 13N + 13C 1:1) [Liu 2000]; 0.131 mM for 10-formyl-5,8-dideazafolate (mutant B13) [Liu 2000]; 0.178 mM for beta-glycinamide ribonucleotide (mutant B13) [Liu 2000]; 0.19 mM for beta-glycinamide ribonucleotide (mutant 13N + 13C 1:1) [Liu 2000]; 0.00368 mM for acetate (purT gene product) [Marolewski 1994]; 0.0101 mM for beta-glycinamide ribonucleotide (purT gene product) [Marolewski 1994]; 0.012 mM for beta-glycinamide ribonucleotide (pH 7.5, tetrahydrofolate as cofactor) [Marolewski 1994]; 0.0774 mM for ATP (purT gene product) [Marolewski 1994]; 0.319 mM for formate (purT gene product) [Marolewski 1994]; 0.016 mM for beta-glycinamide ribonucleotide (purN/purU hybrid enzyme) [Nixon 2000]; 0.035 mM for 10-formyl-5,8-dideazafolate (purN/purU hybrid enzyme) [Nixon 2000]
KM in Escherichia coli: 0.0123 mM for 10-formyl-5,8-dideazafolate [Shim 1998]; 0.019 mM for 5,8-Dideazafolate [Shim 1998]; 0.102 mM for formyl-beta-glycinamide ribonucleotide [Shim 1998]; 0.118 mM for beta-glycinamide ribonucleotide [Shim 1998]; 0.0211 mM for N10-formyl-5,8-dideazafolate (wild-type) [Shim 1999]; 0.0211 mM for N10-formyl-5,8-dideazafolate (strain H108A) [Shim 1999]; 0.0284 mM for N10-formyl-5,8-dideazafolate (strain D144A) [Shim 1999]; 0.095 mM for beta-glycinamide ribonucleotide (wild-type) [Shim 1999]; 0.099 mM for N10-formyl-5,8-dideazafolate (strain H121Q) [Shim 1999]; 0.115 mM for beta-glycinamide ribonucleotide (strain H108A) [Shim 1999]; 0.122 mM for beta-glycinamide ribonucleotide (strain D144A) [Shim 1999]; 0.414 mM for beta-glycinamide ribonucleotide (strain H121Q) [Shim 1999]
kcat in Escherichia coli: 0.016 s-1 for N10-formylfolate [Inglese 1990]; 0.069 s-1 for N10-Formyl-8-deazafolate [Inglese 1990]; 1.52 s-1 for N10-formyl-5-deazafolate [Inglese 1990]; 13.5 s-1 for (6R)-N10-formyltetrahydrofolate (pH 7.5) [Inglese 1990]; 16.1 s-1 for N10-formyl-5,8-dideazafolate (pH 7.5) [Inglese 1990]; 20.7 s-1 for (6R)-N10-formyltetrahydrofolate (pH 8.5) [Inglese 1990]; 33 s-1 for carbocyclic glycinamide ribonucleotide [Inglese 1990]; 40 s-1 for N10-formyl-5,8-dideazafolate (pH 8.5) [Inglese 1990]
Specific activity in Escherichia coli: 11.6 µmol/min/mg [Inglese 1990]; purT gene product, 0.052 mg /min.mg.mL [Marolewski 1994]; 14 µmol/min/mg (purN gene product) [Marolewski 1994]
Localisation in Escherichia coli: cytoplasm [Gooljarsingh 2001]
Subunits in Escherichia coli: dimer [Chen 1992, Smith 1980]; monomer (1 + 25000, SDS-PAGE) [Inglese 1990]; monomer (1 * 23000) [Stura 1989, Shim 1999]; monomer [Warren 1996, Caperelli 1997]; dimer (1 * 12100 + 1 * 11200, heterodimer, SDS-PAGE) [Liu 2000]; monomer (1 * 42000, product of the purT gene) [Marolewski 1994]; dimer (pH-dependent dimer-monomer transition near physiological pH might act as a means of regulating enzyme activity) [Shim 1999]
Molecular weight in Escherichia coli: 23000 Da [Chen 1992, Stura 1989, Shim 1999]; 23240 Da (calculated from peptide sequence deduced from the cDNA) [Inglese 1990]; 24000 Da (equilibrium sedimentation ultracentrifugation) [Inglese 1990]; 23240 Da (amino acid sequence, deduced from nucleotide sequence) [Almassy 1992]; 23240 Da [Warren 1996]; 11200 Da (1 * 12100 + 1 * 11200, heterodimer, SDS-PAGE) [Liu 2000]; 12100 Da (1 * 12100 + 1 * 11200, heterodimer, SDS-PAGE) [Liu 2000]; 41900 Da (product of the purT gene, SDS-PAGE) [Marolewski 1994]; 42000 Da (product of the purT gene, deduced from predicted amino acid sequence) [Marolewski 1994]; 42400 Da (product of the purT gene) [Marolewski 1994]; 23000 Da (purN encoded, DNA sequencing) [Nixon 2000]
pH optimum in Escherichia coli: 8.5 [Inglese 1990]; 8 (purTgene product) [Marolewski 1994]; 8.5-8.8 [Shim 1999]
pH range in Escherichia coli: 6-9.5 [Liu 2000]; 6-10 [Shim 1999]
pH stability in Escherichia coli: 6-10 [Shim 1999]
Crystal structure in Escherichia coli: crystals grown by vapor diffusion, space group C222, a = 140.5 A, b = 98.2 A, c = 103.3 A [Chen 1992]; crystals grown at 20°C by hanging-drop vapor diffusion, space group C222, a = 140.9 A, b = 97.6 A, c = 102.4 [Almassy 1992]; orthorhombic space group C222, a = 141.4 A, b = 98.2 A, c = 103.5 A [Stura 1989]
Cloning in Escherichia coli: harboring expression vector pJS167, encoding the purN gene [Inglese 1990]; coding region of Escherichia coli GART amplified from chromosomal DNA with PCR method [Almassy 1992]; second GAR transformylase encoded by the Escherichia coli purT gene [Warren 1996, Marolewski 1994, Shim 1998]; hybrid glycinamide ribonucleotide transformylase, ribonucleotide binding domain from purN, catalytic machinery and formyl tetrahydrofolate binding domain from purU encoded formyl tetrahydrofolate hydrolase [Nixon 2000]
Purification in Escherichia coli: transformylase, product of the purT gene [Marolewski 1994]
Application in Escherichia coli: medicine (pharmacological importance, target enzyme for chemotherapy, development of novel antifolate drugs, to be used as anti-cancer drugs) [Chen 1992, Almassy 1992, Caperelli 1997, Antle 1996, Gooljarsingh 2001, Shim 1999]; medicine (target for structure-based drug design) [Almassy 1992]; medicine [Sanghani 1997, Antle 1999]
Names used in Escherichia coli: GART [Almassy 1992]; N10-formyltetrahydrolate:2-amino-N-ribosylacetamide-5'-phosphate transformylase [Dev 1978]; purN transformylase [Warren 1996]; GARFT [Sanghani 1997]; GART synthetase [McMorran 2001]; GAR TFase [Cheng 2005b]; glycinamide ribonucleotide transformylase [Cheng 2005b]

Protein in Mus musculus: mouse [Caperelli 1992, Chen 1992, Caperelli 1988, Inglese 1990, Almassy 1992, Young 1984, Caperelli 1985, Caperelli 1989, Sanghani 1997, Habeck 1994, Shim 1998]; studied in [Deng 2008, Deng 2009, Xu 2016]
Natural substrates and products in Mus musculus: 10-formyltetrahydrofolate + 5-phospho-D-ribosylglycinamide -> tetrahydrofolate + 5'-phosphoribosyl-N-formylglycinamide (essential enzyme in DNA synthesis, third enzyme in de novo purine biosynthesis pathway) [Caperelli 1992, Chen 1992, Inglese 1990, Almassy 1992, Young 1984, Caperelli 1985, Caperelli 1989, Sanghani 1997]; 10-formyltetrahydrofolate + glycinamide ribonucleotide -> tetrahydrofolate + formylglycinamide ribonucleotide [Chen 1992, Caperelli 1988]; 10-formyltetrahydrofolate + 5-phospho-D-ribosylglycinamide -> tetrahydrofolate + 5'-phosphoribosyl-N-formylglycinamide [Caperelli 1988, Habeck 1994]; 10-formyltetrahydrofolate + 5-phospho-D-ribosylglycinamide -> tetrahydrofolate + 5'-phosphoribosyl-N-formylglycinamide (in ureotelic animals such as mammals the role of the far less active pathway is to provide purine nucleotides for further anabolic sequences) [Caperelli 1985]; 10-formyltetrahydrofolate + 5-phospho-D-ribosylglycinamide -> tetrahydrofolate + 5'-phosphoribosyl-N-formylglycinamide (carries out the second, third and fifth sequential reactions of de novo purine synthesis pathway) [Sanghani 1997]; 10-formyltetrahydrofolate + 5-phospho-D-ribosylglycinamide -> tetrahydrofolate + 5'-phosphoribosyl-N-formylglycinamide (third step in de novo purine biosynthetic pathway) [Shim 1998]
Substrates and products in Mus musculus: 10-formyltetrahydrofolate + 5-phospho-D-ribosylglycinamide -> tetrahydrofolate + 5'-phosphoribosyl-N-formylglycinamide [Caperelli 1992, Chen 1992, Inglese 1990, Almassy 1992, Young 1984, Caperelli 1985, Caperelli 1989, Sanghani 1997, Shim 1998]; 10-formyltetrahydrofolate + carbocyclic beta-glycinamide ribonucleotide -> tetrahydrofolate + formyl glycinamide ribonucleotide [Caperelli 1992, Caperelli 1989]; 3 activities in a multifunctional protein, posessing glycinamide ribonucleotide synthetase, glycinamide ribonucleotidetransformylase and aminoimidazole ribonucleotide synthetase [Chen 1992, Inglese 1990, Almassy 1992]; 10-formyl-5,8-dideazafolate + carbocyclic beta-glycinamide ribonucleotide -> 5,8-dideazafolate + N-formyl carbocyclic beta-glycinamide ribonucleotide [Caperelli 1988, Inglese 1990, Caperelli 1985, Sanghani 1997]; trifunctional enzyme, GAR synthetase, aminoimidazole ribonucleotide synthetase and GAR transformylase [Sanghani 1997, Shim 1998]; 10-formyltetrahydrofolate + N1-(5-phospho-D-ribosyl)glycinamide -> tetrahydrofolate + N2-formyl-N1-(5-phospho-D-ribosyl)glycinamide [Deng 2008]
Cofactors in Mus musculus: 10-formyl-5,8-dideazafolate [Caperelli 1988, Caperelli 1985]; folate [Deng 2008]
Inhibitors (-) in Mus musculus: 5,10-dideazatetrahydrofolate [Chen 1992, Almassy 1992, Sanghani 1997, Habeck 1994]; 10-Acetyl-5,8-dideazafolate [Caperelli 1989]; 5,10-dideazafolic acid [Caperelli 1989]; alpha,beta-hydroxyacetamideribonucleotide [Caperelli 1989]; alpha,beta-N-(hydroxyacetyl)-D-ribofuranosylamine [Caperelli 1989]; 10-formyl-5,8-dideazafolic acid hexaglutamate [Sanghani 1997]; 2',5'-thiophene dideazatetrahydrofolate (LY309887, diastereomer B) [Sanghani 1997]; 2-deaminodideazatetrahydrofolate [Sanghani 1997]; 5,8-dideazafolate hexaglutamate [Sanghani 1997]; 5,8-dideazapteroyl hexaglutamate [Sanghani 1997]; 5-deazatetrahydrofolate [Sanghani 1997]; dideazatetrahydrofolate [Sanghani 1997]; dideazatetrahydrofolate hexaglutamate [Sanghani 1997]; homo-dideazatetrahydrofolate [Sanghani 1997]; (6R)-dideazatetrahydrofolate diglutamate (LY235340) [Habeck 1994]; (6R)-dideazatetrahydrofolate pentaglutamate (LY235542) [Habeck 1994]; (6R)-dideazatetrahydrofolate tetraglutamate (LY266978) [Habeck 1994]; (6R)-dideazatetrahydrofolate triglutamate (LY235337) [Habeck 1994]; (6S)-dideazatetrahydrofolate (LY243246) [Habeck 1994]; 2',5'-furan-dideazatetrahydrofolate (LY222306) [Habeck 1994]; 2',5'-thiophene dideazatetrahydrofolate (LY309886, diastereomer A; LY309887, diastereomer B) [Habeck 1994]; N-([4-[(2-amino-4-oxo-4,7-dihydro-3H-pyrrolo[2,3-d]pyrimidin-6-yl)methyl]phenyl]carbonyl)glutamic acid [Deng 2008]; N-([4-[2-(2-amino-4-oxo-4,7-dihydro-3H-pyrrolo[2,3-d]pyrimidin-6-yl)ethyl]phenyl]carbonyl)glutamic acid [Deng 2008]; N-[4-[2-[(6R)-2-amino-3,4,5,6,7,8-hexahydro-4-oxopyrido[2,3-d]pyrimidin-6-yl]ethyl]benzoyl]-L-glutamic acid [Deng 2008]; N-[4-[4-(2-amino-4-oxo-4,7-dihydro-3H-pyrrolo[2,3-d]pyrimidin-6-yl)butyl]benzoyl]-L-glutamic acid [Deng 2008]; N-[4-[5-(2-amino-4-oxo-4,7-dihydro-3H-pyrrolo[2,3-d]pyrimidin-6-yl)pentyl]benzoyl]-L-glutamic acid [Deng 2008]; N-[4-[6-(2-amino-4-oxo-4,7-dihydro-3H-pyrrolo[2,3-d]pyrimidin-6-yl)hexyl]benzoyl]-L-glutamic acid [Deng 2008]; pemetrexed [Deng 2008]; N-(4-[3-(2-amino-4-oxo-3,4-dihydrothieno[2,3-d]pyrimidin-6-yl)-propyl]benzoyl)-L-glutamic acid (dual inhibition of glycinamide ribonucleotide formyltransferase and, likely, 5-amino-4-imidazole carboxamide ribonucleotide formyltransferase) [Deng 2009]; N-(4-[4-(2-amino-4-oxo-3,4-dihydrothieno[2,3-d]pyrimidin-6-yl)-butyl]benzoyl)-L-glutamic acid (dual inhibition of glycinamide ribonucleotide formyltransferase and, likely, 5-amino-4-imidazole carboxamide ribonucleotide formyltransferase) [Deng 2009]
Inhibitors (-) in Mus musculus: N-(4-[5-(2-amino-4-oxo-3,4-dihydrothieno[2,3-d]pyrimidin-6-yl)-pentyl]benzoyl)-L-glutamic acid (dual inhibition of glycinamide ribonucleotide formyltransferase and, likely, 5-amino-4-imidazole carboxamide ribonucleotide formyltransferase) [Deng 2009]; N-(4-[6-(2-amino-4-oxo-3,4-dihydrothieno[2,3-d]pyrimidin-6-yl)-hexyl]benzoyl)-L-glutamic acid (dual inhibition of glycinamide ribonucleotide formyltransferase and, likely, 5-amino-4-imidazole carboxamide ribonucleotide formyltransferase) [Deng 2009]; lometrexol (i.e. dideazatetrahydrofolate, specific inhibitor) [Xu 2016]
IC50 in Mus musculus: 0.00015 mM for N-[4-[4-(2-amino-4-oxo-4,7-dihydro-3H-pyrrolo[2,3-d]pyrimidin-6-yl)butyl]benzoyl]-L-glutamic acid (in vitro) [Deng 2008]; 0.00078 mM for N-[4-[2-[(6R)-2-amino-3,4,5,6,7,8-hexahydro-4-oxopyrido[2,3-d]pyrimidin-6-yl]ethyl]benzoyl]-L-glutamic acid (in vitro) [Deng 2008]; 0.00226 mM for N-[4-[5-(2-amino-4-oxo-4,7-dihydro-3H-pyrrolo[2,3-d]pyrimidin-6-yl)pentyl]benzoyl]-L-glutamic acid (in vitro) [Deng 2008]; 0.00244 mM for N-([4-[2-(2-amino-4-oxo-4,7-dihydro-3H-pyrrolo[2,3-d]pyrimidin-6-yl)ethyl]phenyl]carbonyl)glutamic acid (in vitro) [Deng 2008]; 0.00251 mM for N-[4-[6-(2-amino-4-oxo-4,7-dihydro-3H-pyrrolo[2,3-d]pyrimidin-6-yl)hexyl]benzoyl]-L-glutamic acid (in vitro) [Deng 2008]; 0.02 mM for pemetrexed (in vitro) [Deng 2008]; 0.02 mM for N-([4-[(2-amino-4-oxo-4,7-dihydro-3H-pyrrolo[2,3-d]pyrimidin-6-yl)methyl]phenyl]carbonyl)glutamic acid (in vitro) [Deng 2008]; for N-(4-[5-(2-amino-4-oxo-3,4-dihydrothieno[2,3-d]pyrimidin-6-yl)-pentyl]benzoyl)-L-glutamic acid (IC50 value above 0.02 mM, pH 7.5, 37°C) [Deng 2009]; for N-(4-[6-(2-amino-4-oxo-3,4-dihydrothieno[2,3-d]pyrimidin-6-yl)-hexyl]benzoyl)-L-glutamic acid (IC50 value above 0.02 mM, pH 7.5, 37°C) [Deng 2009]; 0.00551 mM for N-(4-[4-(2-amino-4-oxo-3,4-dihydrothieno[2,3-d]pyrimidin-6-yl)-butyl]benzoyl)-L-glutamic acid (pH 7.5, 37°C) [Deng 2009]; 0.00852 mM for N-(4-[3-(2-amino-4-oxo-3,4-dihydrothieno[2,3-d]pyrimidin-6-yl)-propyl]benzoyl)-L-glutamic acid (pH 7.5, 37°C) [Deng 2009]
KM in Mus musculus: 0.01 mM for glycinamide ribonucleotide [Caperelli 1988]; 0.018 mM for carbocyclic glycinamide ribonucleotide [Caperelli 1988]; 0.00025 mM for 10-formyl-5,8-dideazafolate [Caperelli 1985]; 0.0008 mM for L-(-)-10-formyltetrahydrofolate [Caperelli 1985]; 0.4 mM for glycinamide ribonucleotide [Caperelli 1985]; 0.000075 mM for 10-formyl-5,8-dideazafolate (recombinant enzyme) [Sanghani 1997]; 0.0013 mM for 10-formyl-5,8-dideazafolate [Sanghani 1997]
Specific activity in Mus musculus: 3.3 µmol/min/mg [Caperelli 1985]; 7 µmol/min/mg [Sanghani 1997]
Source tissue in Mus musculus: L-5178-Y cell (murine lymphoma cell line) [Caperelli 1988, Inglese 1990, Caperelli 1985, Caperelli 1989]; L-1210 cell (murine leukemia) [Inglese 1990, Young 1984, Sanghani 1997]; lymphosarcoma cell (6C3HED) [Habeck 1994]; mammary carcinoma cell (3CH) [Habeck 1994]; brain [Xu 2016]; embryo [Xu 2016]
Subunits in Mus musculus: monomer [Inglese 1990, Young 1984]; monomer (1 * 110000, SDS-PAGE) [Caperelli 1985]; monomer (1 * 102000, SDS-PAGE) [Caperelli 1985]
Molecular weight in Mus musculus: 100000 Da [Almassy 1992]; 102000 Da (1 * 102000, SDS-PAGE) [Caperelli 1985]; 110000 Da (1 * 110000, SDS-PAGE) [Caperelli 1985]; 125000 Da (sucrose density gradient ultracentrifugation) [Caperelli 1985]; 115000 Da [Caperelli 1989]
pH optimum in Mus musculus: 7.5 (in vitro GARFT enzyme inhibition assay) [Deng 2008]
Temperature optimum in Mus musculus: 37 °C (in vitro GARFT enzyme inhibition assay) [Deng 2008]
Cloning in Mus musculus: cDNA, recombinant enzyme expressed in insect cells with a recombinant baculovirus [Sanghani 1997]
Application in Mus musculus: medicine (pharmacological importance, target enzyme for chemotherapy, development of novel antifolate drugs, to be used as anti-cancer drugs) [Chen 1992, Almassy 1992, Caperelli 1985, Caperelli 1989]; medicine (inhibitor 5,10-dideazatetrahydrofolate is antiproliferate and cytotoxic against mammalian tumor cells in culture and have broad spectrum activity against transplantable mouse tumors and human tumor xenografts) [Sanghani 1997, Habeck 1994]
Names used in Mus musculus: GARFT [Sanghani 1997, Xu 2016]; GARFTase [Deng 2008]; glycinamide ribonucleotide formyltransferase [Deng 2008]; glycinamide ribonucleotide formyl transferase [Xu 2016]

Protein in Gallus gallus: chicken [Daubner 1985, Caperelli 1980, Caperelli 1979, Warren 1957, Smith 1981, Caperelli 1978, Inglese 1990, Young 1984, Caperelli 1985, Caperelli 1989, Dev 1978, Smith 1980, Warren 1996, Sanghani 1997, Caperelli 1997, Antle 1999, Antle 1996, Hartman 1959]
Natural substrates and products in Gallus gallus: 10-formyltetrahydrofolate + 5-phospho-D-ribosylglycinamide -> tetrahydrofolate + 5'-phosphoribosyl-N-formylglycinamide (essential enzyme in DNA synthesis, third enzyme in de novo purine biosynthesis pathway) [Daubner 1985, Caperelli 1980, Inglese 1990, Young 1984, Caperelli 1985, Caperelli 1989, Smith 1980, Warren 1996, Sanghani 1997, Caperelli 1997, Antle 1999, Antle 1996]; 10-formyltetrahydrofolate + 5-phospho-D-ribosylglycinamide -> tetrahydrofolate + 5'-phosphoribosyl-N-formylglycinamide [Caperelli 1979, Warren 1957, Smith 1981, Caperelli 1978, Dev 1978]; 10-formyltetrahydrofolate + 5-phospho-D-ribosylglycinamide -> tetrahydrofolate + 5'-phosphoribosyl-N-formylglycinamide (in uricotelic organisms such as birds, the major role of this active pathway is elimination of waste nitrogen) [Caperelli 1985]; 10-formyltetrahydrofolate + 5-phospho-D-ribosylglycinamide -> tetrahydrofolate + 5'-phosphoribosyl-N-formylglycinamide (transformylation reaction of purine biosynthesis) [Hartman 1959]
Substrates and products in Gallus gallus: 10-formyltetrahydrofolate + 5-phospho-D-ribosylglycinamide -> tetrahydrofolate + 5'-phosphoribosyl-N-formylglycinamide [Daubner 1985, Caperelli 1980, Inglese 1990, Young 1984, Caperelli 1985, Caperelli 1989, Smith 1980, Warren 1996, Sanghani 1997, Caperelli 1997, Antle 1999, Antle 1996, Hartman 1959]; 3 activities in a multifunctional protein, posessing glycinamide ribonucleotide synthetase, glycinamide ribonucleotidetransformylase and aminoimidazole ribonucleotide synthetase [Daubner 1985, Caperelli 1978, Inglese 1990]; purified along with 10-formyltetrahydrofolate synthetase [Caperelli 1980]; uses both diastereomers of 5,10-methenyltetrahydrofolate, (+)-L-diastereomer is used 120 times faster than the (-)-L-diastereomer [Caperelli 1980]; inosinic acid + glycinamide ribotide + H2O -> 5-amino-4-imidazolecarboxamide ribotide + formylglycinamide ribotide [Warren 1957]; reaction does not occur if glycine, glycinamide or glycinamide riboside is substituted for glycinamide ribotide [Warren 1957]; N5,N10-anhydroformyl-5,6,7,8tetrahydrofolic acid + 2-amino-N-ribosylacetamide 5'-phosphate + H2O => formylglycinamide ribotide + tetrahydrofolic acid + 2-formamido-N-ribosylacetamide 5'-phosphate [Warren 1957]; (6R)-N10-formyltetrahydrofolate + 5-phospho-D-ribosylglycinamide -> (6R)-tetrahydrofolate + 5'-phosphoribosyl-N-formylglycinamide [Inglese 1990, Young 1984]; GAR transformylase activity copurifies with 5,10-methylene-, 5,10-methenyl, and 10-formyl-H4folate sythetase (combined) trifunctional enzyme, EC 6.3.4.3, EC 1.5.1.5 and EC 3.5.4.9 [Young 1984]; 5'-phosphoribosylglycinamide + 10-formyl-5,8-dideazafolate <=> 5'-phosphoribosyl-N-formylglycinamide + 5,8-dideazafolate [Caperelli 1985]; 10-formyltetrahydrofolate + carbocyclic beta-glycinamide ribonucleotide -> tetrahydrofolate + formyl glycinamide ribonucleotide [Caperelli 1989, Antle 1999, Antle 1996]; trifunctional enzyme, GAR synthetase, aminoimidazole ribonucleotide synthetase and GAR transformylase [Smith 1980, Sanghani 1997, Caperelli 1997]; 10-formyltetrahydrofolate + (alpha,beta)-glycinamide ribonucleotide -> tetrahydrofolate + formylglycinamide ribonucleotide [Antle 1996]; glycinamide ribonucleotide nucleoside is no substrate [Antle 1996]; N5,N10-anhydroformyltetrahydrofolic acid + glycinamide ribonucleotide -> formylglycinamide ribonucleotide + ? [Hartman 1959]
Cofactors in Gallus gallus: 5,10-methenyltetrahydrofolate [Caperelli 1980]; N10-formyltetrahydrofolate [Caperelli 1980, Dev 1978, Warren 1996]; L-(+-)-5,10-methenyltetrahydrofolate [Smith 1981, Caperelli 1978]; L-(-)-10-formyltetrahydrofolate [Smith 1981, Inglese 1990]
Metals and ions in Gallus gallus: K+ (activity enhanced by) [Caperelli 1978]
Activators (+) in Gallus gallus: glycine (stimulatory effect) [Warren 1957]; histidine (stimulatory effect) [Warren 1957]; tryptophan (stimulatory effect) [Warren 1957]; NH4+ (activity enhanced by) [Caperelli 1978]
Inhibitors (-) in Gallus gallus: Cu2+ [Warren 1957]; L-(+)-10-formyltetrahydrofolate (excellent competitive inhibitor) [Smith 1981]
KM in Gallus gallus: 0.052 mM for glycinamide ribotide [Warren 1957]; 0.058 mM for N5,N10-anhydroformyl tetrahydrofolate [Warren 1957]; 0.00576 mM for L-(+)-5,10-methenyltetrahydrofolate [Smith 1981]; 0.00594 mM for L-(-)-10-formyltetrahydrofolate (in absence of trifunctional protein) [Smith 1981]; 0.00676 mM for L-(-)-10-formyltetrahydrofolate [Smith 1981]; 0.0019 mM for 10-formyl-5,8-dideazafolate [Caperelli 1985]; 0.0101 mM for beta-glycinamide ribonucleotide [Antle 1999, Antle 1996]; 0.0369 mM for carbocyclic beta-glycinamide ribonucleotide [Antle 1999, Antle 1996]
Specific activity in Gallus gallus: 0.95 µmol/min/mg [Daubner 1985]; 0.651 µmol/min/mg [Caperelli 1980]; 53.6 µmol/min/mg [Warren 1957]; 1.294 µmol/min/mg [Caperelli 1978]; 14.8 µmol/min/mg [Young 1984]
Source tissue in Gallus gallus: liver [Daubner 1985, Caperelli 1980, Caperelli 1979, Warren 1957, Smith 1981, Caperelli 1978, Young 1984, Caperelli 1985, Caperelli 1989, Dev 1978, Caperelli 1997, Antle 1999, Antle 1996, Hartman 1959]
Subunits in Gallus gallus: dimer (2 * 61000, GAR transformylase, SDS-PAGE) [Caperelli 1980]; dimer (2 * 95000, trifunctional protein, SDS-PAGE) [Caperelli 1980]; dimer (homodimer) [Caperelli 1978, Young 1984]; dimer (2 * 63000, transformylase, homodimer, SDS-PAGE) [Caperelli 1978]; dimer (2 * 83000, trifunctional protein, SDS-PAGE) [Caperelli 1978]; monomer [Caperelli 1978, Inglese 1990, Caperelli 1985, Warren 1996, Caperelli 1997]; dimer (2 * 55000, SDS-PAGE, sucrose density ultracentrifugation, proteolytic cleavage) [Young 1984]; monomer (1 * 117000, ultracentrifugation) [Young 1984]; dimer (2 * 61000, SDS-PAGE) [Caperelli 1985]; dimer (2 * 55000-57000, SDS-PAGE) [Smith 1980]

References:
[Daubner 1985] Daubner, S.C.; Schrimsher, J.L.; Schendel, F.J.; Young, M.; Henikoff, S.; Patterson, D.; Stubbe, J.; Benkovic, S.J. A multifunctional protein possessing glycinamide ribonucleotide synthetase, glycinamide ribonucleotide transformylase, and aminoimidazole ribonucleotide synthetase activities in de novo purine biosynthesis (1985), Biochemistry, 24, 7059-7062.
[Caperelli 1992] Caperelli, C.A.; Liu, D. Carbocyclic substrates for de novo purine biosynthesis. Enantiospecific synthesis and enantiospecificity of enzymatic utilization (1992), J. Biol. Chem., 267, 9783-9787.
[Caperelli 1980] Caperelli, C.A.; Benkovic, P.A.; Chettur, G.; Benkovic, S.J Purification of a complex catalizing folate cofactor synthesis and transformylation in de novo purine biosynthesis (1980), J. Biol. Chem., 255, 1885-1890.
[Caperelli 1979] Caperelli, C.A.; Chettur, G.; Lin-Kosley, L. Purification of glycineamide ribonucleotide transformylase (1979), Dev. Biochem., 4, 371-376.
[Warren 1957] Warren, L.; Buchanan, J.M. Biosynthesis of the purines. XIX. 2-Amino-N-ribosylacetamide 5'-phosphate(glycinamide ribotide) transformylase (1957), J. Biol. Chem., 229, 613-626.
[Smith 1981] Smith, G.K.; Benkovic, P.A.; Benkovic, S.J. L(-)-10-formyltetrahydrofolate is the cofactor for glycinamide ribonucleotide transformylase from chicken liver (1981), Biochemistry, 20, 4034-4036.
[Chen 1992] Chen, P.; Schulze-Gahmen, U.; Stura, E.A.; Inglese, J.; Johnson, D.L.; Marolewski, A.; Benkovic, S.J.; Wilson, I.A. Crystal structure of glycinamide ribonucleotide transformylase from Escherichia coli at 3.0 A resolution (1992), J. Mol. Biol., 227, 283-292.
[Caperelli 1978] Caperelli, C.A.; Chettur, G.; Lin, L.Y.; Benkovic, S.J. Purification of glycineamide ribonucleotide transformylase (1978), Biochem. Biophys. Res. Commun., 82, 403-410.
[Caperelli 1988] Caperelli, C.A.; Price, M.F. Carbocyclic glycinamide ribonucleotide is a substrate for glycinamide ribonucleotide transformylase (1988), Arch. Biochem. Biophys., 264, 340-342.
[Inglese 1990] Inglese, J.; Johnson, D.L.; Shiau, A.; Smith, J.M.; Benkovic, S.J. Subcloning, characterization, and affinity labeling of Escherichia coli glycinamide ribonucleotide transformylase (1990), Biochemistry, 29, 1436-1443.
[Almassy 1992] Almassy, R.J.; Janson, C.A.; Kann, C.C.; Hostomska, Z. Structures of apo and complexed Escherichia coli glycinamide ribonucleotide transformylase (1992), Proc. Natl. Acad. Sci. USA, 89, 6114-6118.
[Stura 1989] Stura, E.A.; Johnson, D.L; Inglese, J.; Smith, J.M.; Benkovic, S.J.; Wilson, I.A. Preliminary crystallographic investigations of glycinamide ribonucleotide transformylase (1989), J. Biol. Chem., 264, 9703-9706.
[Young 1984] Young, M.; Sammons, R.D.; Mueller, W.T.; Benkovic, S.J. An antibody probe to determine the native species of glycinamide ribonucleotide transformylase in chicken liver (1984), Biochemistry, 23, 3979-3986.
[Caperelli 1985] Caperelli, C.A. Mammalian glycinamide ribonucleotide transformylase: Purification and some properties (1985), Biochemistry, 24, 1316-1320.
[Caperelli 1989] Caperelli, C.A. Mammalian glycinamide ribonucleotide transformylase. Kinetic mechanism and associated de novo purine biosynthesis activities (1989), J. Biol. Chem., 264, 5053-5057.
[Dev 1978] Dev, I.K.; Harvey, R.J. N10-Formyltetrahydrofolate is the formyl donor for glycinamide ribonucleotide transformylase in Escherichia coli (1978), J. Biol. Chem., 253, 4242-4244.
[Smith 1980] Smith, G.K.; Mueller, W.T.; Wasserman, G.F.; Taylor, W.D.; Benkovic, S.J. Characterization of the enzyme complex involving the folate-requiring enzymes of de novo purine biosynthesis (1980), Biochemistry, 19, 4313-4321.
[Warren 1996] Warren, M.S.; Marolewski, A.E.; Benkovic, S.J. A rapid screen of active site mutants in glycinamide ribonucleotide transformylase (1996), Biochemistry, 35, 8855-8862.
[Liu 2000] Liu, C.; Shim, J.H.; Benkovic, S.J. The unexpected catalytic properties of a heterodimer of GAR transformylase (2000), Bioorg. Chem., 28, 316-323.
[Sanghani 1997] Sanghani, S.P.; Moran, R.G. Tight binding of folate substrates and inhibitors to recombinant mouse glycinamide ribonucleotide formyltransferase (1997), Biochemistry, 36, 10506-10516.
[Marolewski 1994] Marolewski, A.; Smith, J.M.; Benkovic, S.J. Cloning and characterization of a new purine biosynthetic enzyme: a non-folate glycinamide ribonucleotide transformylase from E. coli (1994), Biochemistry, 33, 2531-2537.
[Nixon 2000] Nixon, A.E.; Benkovic, S.J. Improvement in the efficiency of formyl transfer of a GAR transformylase hybrid enzyme (2000), Protein Eng., 13, 323-327.
[Caperelli 1997] Caperelli, C.A.; Giroux, E.L. The human glycinamide ribonucleotide transformylase domain: purification, characterization, and kinetic mechanism (1997), Arch. Biochem. Biophys., 341, 98-103.
[Antle 1999] Antle, V.D.; Donat, N.; Hua, M.; Liao, P.L.; Vince, R.; Caperelli, C.A. Substrate specificity of human glycinamide ribonucleotide transformylase (1999), Arch. Biochem. Biophys., 370, 231-235.
[McMorran 2001] McMorran, B.J.; Kumara, H.M.C.S.; Sullivan, K.; Lamont, I.L. Involvement of a transformylase enzyme in siderophore synthesis in Pseudomonas aeruginosa (2001), Microbiology, 147, 1517-1524.
[Habeck 1994] Habeck, L.L.; Leitner, T.A.; Shackelford, K.A.; Gossett, L.S.; Schultz, R.M.; Andis, S.L.; Shih, C.; Grindey, G.B.; Mendelsohn, L.G. A novel class of monoglutamated antifolates exhibits tight-binding inhibition of human glycinamide ribonucleotide formyltransferase and potent activity against solid tumors (1994), Cancer Res., 54, 1021-1026.
[Antle 1996] Antle, V.D.; Liu, D.; McKellar, B.R.; Caperelli, C.A.; Hua, M.; Vince, R. Substrate specificity of glycinamide ribonucleotide transformylase from chicken liver (1996), J. Biol. Chem., 271, 6045-6049.
[Shim 1998] Shim, J.H.; Benkovic, S.J. Evaluation of the kinetic mechanism of Escherichia coli glycinamide ribonucleotide transformylase (1998), Biochemistry, 37, 8776-8782.
[Gooljarsingh 2001] Gooljarsingh, L.T.; Ramcharan, J.; Gilroy, S.; Benkovic, S.J. Localization of GAR transformylase in Escherichia coli and mammalian cells (2001), Proc. Natl. Acad. Sci. USA, 98, 6565-6570.
[Shim 1999] Shim, J.H.; Benkovic, S.J. Evaluation of the kinetic mechanism of Escherichia coli glycinamide ribonucleotide transformylase probed by site-directed mutagenesis and pH-dependent studies (1999), Biochemistry, 38, 10024-10031.
[Hartman 1959] Hartman, S.C.; Buchanan, J.M. Biosynthesis of the purines. XXVI. The Identification of the formyl donors of the transformylation reactions (1959), J. Biol. Chem., 234, 1812-1816.
[Cheng 2005a] Cheng, H.; Chong, Y.; Hwang, I.; Tavassoli, A.; Zhang, Y.; Wilson, I.A.; Benkovic, S.J.; Boger, D.L. Design, synthesis, and biological evaluation of 10-methanesulfonyl-DDACTHF, 10-methanesulfonyl-5-DACTHF, and 10-methylthio-DDACTHF as potent inhibitors of GAR Tfase and the de novo purine biosynthetic pathway (2005), Bioorg. Med. Chem., 13, 3577-3585.
[Chong 2005] Chong, Y.; Hwang, I.; Tavassoli, A.; Zhang, Y.; Wilson, I.A.; Benkovic, S.J.; Boger, D.L. Synthesis and biological evaluation of alpha- and gamma-carboxamide derivatives of 10-CF3CO-DDACTHF (2005), Bioorg. Med. Chem., 13, 3587-3592.
[Cheng 2005b] Cheng, H.; Hwang, I.; Chong, Y.; Tavassoli, A.; Webb, M.E.; Zhang, Y.; Wilson, I.A.; Benkovic, S.J.; Boger, D.L. Synthesis and biological evaluation of N-[4-[5-(2,4-diamino-6-oxo-1,6-dihydropyrimidin-5-yl)-2-(2,2,2-trifluoroacetyl)pentyl]benzoyl]-L-glutamic acid as a potential inhibitor of GAR Tfase and the de novo purine biosynthetic pathway (2005), Bioorg. Med. Chem., 13, 3593-3599.
[Deng 2008] Deng, Y.; Wang, Y.; Cherian, C.; Hou, Z.; Buck, S.A.; Matherly, L.H.; Gangjee, A. Synthesis and discovery of high affinity folate receptor-specific glycinamide ribonucleotide formyltransferase inhibitors with antitumor activity (2008), J. Med. Chem., 51, 5052-5063.
[Deng 2009] Deng, Y.; Zhou, X.; Kugel Desmoulin, S.; Wu, J.; Cherian, C.; Hou, Z.; Matherly, L.H.; Gangjee, A. Synthesis and biological activity of a novel series of 6-substituted thieno[2,3-d]pyrimidine antifolate inhibitors of purine biosynthesis with selectivity for high affinity folate receptors over the reduced folate carrier and proton-coupled folate transpo (2009), J. Med. Chem., 52, 2940-2951.
[Xu 2016] Xu, L.; Wang, L.; Wang, J.; Zhu, Z.; Chang, G.; Guo, Y.; Tian, X.; Niu, B. The effect of inhibiting glycinamide ribonucleotide formyl transferase on the development of neural tube in mice (2016), Nutr. Metab., 13, 56 .